Organism: Homo sapiens
Source: HPA subcellular, main location

Members (3):
ILF3, MYBPH, SMPDL3A

Category: Mitochondria;Nucleoli;Nucleoplasm